# hsa-miR-3127-3p

Organism: Homo sapiens
Source: miRTarBase
Content: experimentally tested microRNA to target interactions; genes are those of the organism named

Repressed targets with strong evidence (1):
- FOXD2-AS1 (FOXD2 adjacent opposite strand RNA 1): Luciferase reporter assay, Western blotting, qRT-PCR; PMID 31928563

Weak evidence from HITS-CLIP, PMID 19536157 (25):
ACVRL1, ASGR1, C8A, CALN1, CMKLR1, CRAMP1, DHODH, DNAJC30, FGFR1OP2, GDF6, GGA1, ING5, KLHL5, LLPH, LRRC20, MAP3K2, MAPK8IP3, METTL21A, NCAPG2, NOTCH2, POU6F1, QTMAN, TENM4, TRAF7, TYRO3

Weak evidence from HITS-CLIP, PMID 23313552 (5):
WAC, NASP, PTBP1, MIDN, KHDC4

Weak evidence from HITS-CLIP, PMID 23824327 (99):
- ADAM19 (ADAM metallopeptidase domain 19)
- SCN1A (sodium voltage-gated channel alpha subunit 1)
- GALC (galactosylceramidase)
- NDUFAF6 (NADH:ubiquinone oxidoreductase complex assembly factor 6)
- PRICKLE1 (prickle planar cell polarity protein 1)
- SHANK2 (SH3 and multiple ankyrin repeat domains 2)
- HSPA5 (heat shock protein family A (Hsp70) member 5)
- TIMM10 (translocase of inner mitochondrial membrane 10)
- TCEANC2 (transcription elongation factor A N-terminal and central domain containing 2)
- LSAMP (limbic system associated membrane protein)
- LCOR (ligand dependent nuclear receptor corepressor)
- TMLHE (trimethyllysine hydroxylase, epsilon)
- DYM (dymeclin)
- LMBR1L (limb development membrane protein 1 like)
- CABP4 (calcium binding protein 4)
- YY2 (YY2 transcription factor)
- TNFSF8 (TNF superfamily member 8)
- EPHX2 (epoxide hydrolase 2)
- PANK3 (pantothenate kinase 3)
- MMAB (metabolism of cobalamin associated B)
- AQR (aquarius intron-binding spliceosomal factor)
- GNG12 (G protein subunit gamma 12)
- NEDD9 (neural precursor cell expressed, developmentally down-regulated 9)
- KIRREL1 (kirre like nephrin family adhesion molecule 1)
- KIAA0319 (KIAA0319)
- ZDHHC21 (zDHHC palmitoyltransferase 21)
- KLK2 (kallikrein related peptidase 2)
- SUCLG2 (succinate-CoA ligase GDP-forming subunit beta)
- RCBTB1 (RCC1 and BTB domain containing protein 1)
- ZSCAN22 (zinc finger and SCAN domain containing 22)
- EPX (eosinophil peroxidase)
- TTPAL (alpha tocopherol transfer protein like)
- SP1 (Sp1 transcription factor)
- ACVR2B (activin A receptor type 2B)
- SOX4 (SRY-box transcription factor 4)
- EFCAB14 (EF-hand calcium binding domain 14)
- ZNF740 (zinc finger protein 740)
- THBS2 (thrombospondin 2)
- ABCB7 (ATP binding cassette subfamily B member 7)
- TECPR2 (tectonin beta-propeller repeat containing 2)
- PAN2 (poly(A) specific ribonuclease subunit PAN2)
- NUMBL (NUMB like endocytic adaptor protein)
- VMA22 (vacuolar ATPase assembly factor VMA22)
- STARD3NL (STARD3 N-terminal like)
- TWSG1 (twisted gastrulation BMP signaling modulator 1)
- CXXC5 (CXXC finger protein 5)
- GLO1 (glyoxalase I)
- DCAF5 (DDB1 and CUL4 associated factor 5)
- ZNF48 (zinc finger protein 48)
- COA4 (cytochrome c oxidase assembly factor 4 homolog)
- RNF128 (ring finger protein 128)
- CD44 (CD44 molecule (IN blood group))
- SERPINA4 (serpin family A member 4)
- PIGP (phosphatidylinositol glycan anchor biosynthesis class P)
- ZKSCAN2 (zinc finger with KRAB and SCAN domains 2)
- PELO (pelota mRNA surveillance and ribosome rescue factor)
- LPCAT3 (lysophosphatidylcholine acyltransferase 3)
- EIF2AK2 (eukaryotic translation initiation factor 2 alpha kinase 2)
- MLF2 (myeloid leukemia factor 2)
- ZNF562 (zinc finger protein 562)
- RXRB (retinoid X receptor beta)
- PRSS38 (serine protease 38)
- NOL9 (nucleolar protein 9)
- RBMXL1 (RBMX like 1)
- XPNPEP3 (X-prolyl aminopeptidase 3)
- SMIM18 (small integral membrane protein 18)
- PALD1 (phosphatase domain containing paladin 1)
- PMEPA1 (prostate transmembrane protein, androgen induced 1)
- MCOLN3 (mucolipin TRP cation channel 3)
- AMER1 (APC membrane recruitment protein 1)
- FAM199X (family with sequence similarity 199, X-linked)
- NDST1 (N-deacetylase and N-sulfotransferase 1)
- KCNMB4 (potassium calcium-activated channel subfamily M regulatory beta subunit 4)
- DUSP22 (dual specificity phosphatase 22)
- UBE2J1 (ubiquitin conjugating enzyme E2 J1)
- CYBB (cytochrome b-245 beta chain)
- S1PR3 (sphingosine-1-phosphate receptor 3)
- NUP42 (nucleoporin 42)
- TADA2A (transcriptional adaptor 2A)
- TNS4 (tensin 4)
- ZNF446 (zinc finger protein 446)
- CERS6 (ceramide synthase 6)
- IP6K1 (inositol hexakisphosphate kinase 1)
- PPP3R1 (protein phosphatase 3 regulatory subunit B, alpha)
- KLF8 (KLF transcription factor 8)
- C15orf61 (chromosome 15 open reading frame 61)
- MDFI (MyoD family inhibitor)
- CBS (cystathionine beta-synthase)
- KDM7A (lysine demethylase 7A)
- LAT2 (linker for activation of T cells family member 2)
- FBXO44 (F-box protein 44)
- CILP2 (cartilage intermediate layer protein 2)
- REEP2 (receptor accessory protein 2)
- USP49 (ubiquitin specific peptidase 49)
- ANKRD52 (ankyrin repeat domain 52)
- BLOC1S5 (biogenesis of lysosomal organelles complex 1 subunit 5)
- IPO11 (importin 11)
- PHF20L1 (PHD finger protein 20 like 1)
- GCC1 (GRIP and coiled-coil domain containing 1)

Weak evidence from HITS-CLIP, PMID 24906430 (1):
- ANKLE1 (ankyrin repeat and LEM domain containing 1)

Weak evidence from PAR-CLIP, HITS-CLIP, PMID 21572407 (1):
- LONRF3 (LON peptidase N-terminal domain and ring finger 3)

Weak evidence from PAR-CLIP, PMID 20371350 (7):
- APLN (apelin)
- ARMC10 (armadillo repeat containing 10)
- FAM204A (family with sequence similarity 204 member A)
- GALNT8 (polypeptide N-acetylgalactosaminyltransferase 8)
- HSP90AA1 (heat shock protein 90 alpha family class A member 1)
- PDCD4 (programmed cell death 4)
- PRMT7 (protein arginine methyltransferase 7)

Weak evidence from PAR-CLIP, PMID 22012620 (5):
UMPS GPR176 TAF1D UBA6 ZSCAN16

Weak evidence from PAR-CLIP, PMID 22100165 (2):
- ATP10D (ATPase phospholipid transporting 10D (putative))
- SNX1 (sorting nexin 1)

Weak evidence from PAR-CLIP, PMID 22291592 (2):
ACTRT3, SLC12A7

Weak evidence from PAR-CLIP, PMID 23446348 (8):
FLOT1 FYRD1 GIGYF1 H2AC18 H2AC19 KMT2D STMN1 UBE2K

Weak evidence from PAR-CLIP, PMID 23592263 (4):
- BCL2L2-PABPN1 (BCL2L2-PABPN1 readthrough)
- CELF1 (CUGBP Elav-like family member 1)
- E2F2 (E2F transcription factor 2)
- PABPN1 (poly(A) binding protein nuclear 1)

Weak evidence from PAR-CLIP, PMID 23708386 (2):
RHEBL1, GDF11

Weak evidence from PAR-CLIP, PMID 26701625 (1):
CCT7

Weak evidence from PAR-CLIP, PMID 27292025 (2):
CADPS2 CDHR1
